MNXR174225: alpha-ketoglutarate dehydrogenase

Reaction: a [2-oxoglutarate dehydrogenase E2 protein] N6-S-succinyldihydrolipoyl-L-lysine + CO2 = 2-oxoglutarate + Oxo-glutarate-dehydrogenase-lipoyl
Mass and charge balanced.
EC numbers: 1.2.4.2 (oxoglutarate dehydrogenase (succinyl-transferring))

The same reaction in each source database:
- ModelSEED rxn17746 (alpha-ketoglutarate dehydrogenase; 2-ketoglutarate dehydrogenase; 2-oxoglutarate decarboxylation; 2-oxoglutarate dehydrogenase; 2-oxoglutarate: lipoate oxidoreductase; 2-oxoglutarate:[dihydrolipoyllysine-residue succinyltransferase]-lipoyllysine 2-oxidoreductase (decarboxylating, acceptor-succinylating); 2-oxoglutarate:lipoamide 2-oxidoreductase (decarboxylating and acceptor-succinylating); 2OXOGLUTDECARB-RXN.c; AKGDH; OGDC; Oxoglutarate decarboxylase; Oxoglutarate dehydrogenase (lipoamide); alpha-ketoglutaric dehydrogenase; alpha-oxoglutarate dehydrogenase; alphaketoglutaric acid dehydrogenase; ketoglutaric dehydrogenase; oxoglutarate decarboxylase; oxoglutarate dehydrogenase; oxoglutarate dehydrogenase (lipoamide); oxoglutarate dehydrogenase (succinyl-transferring)): 2-Oxoglutarate + H+ + Oxo-glutarate-dehydrogenase-lipoyl = CO2 + Oxo-glutarate-dehydro-suc-DH-lipoyl
- ModelSEED rxn17747 (alpha-ketoglutarate dehydrogenase; 2-ketoglutarate dehydrogenase; 2-oxoglutarate decarboxylation; 2-oxoglutarate dehydrogenase; 2-oxoglutarate: lipoate oxidoreductase; 2-oxoglutarate:[dihydrolipoyllysine-residue succinyltransferase]-lipoyllysine 2-oxidoreductase (decarboxylating, acceptor-succinylating); 2-oxoglutarate:lipoamide 2-oxidoreductase (decarboxylating and acceptor-succinylating); 2OXOGLUTDECARB-RXN.e; AKGDH; OGDC; Oxoglutarate decarboxylase; Oxoglutarate dehydrogenase (lipoamide); alpha-ketoglutaric dehydrogenase; alpha-oxoglutarate dehydrogenase; alphaketoglutaric acid dehydrogenase; ketoglutaric dehydrogenase; oxoglutarate decarboxylase; oxoglutarate dehydrogenase; oxoglutarate dehydrogenase (lipoamide); oxoglutarate dehydrogenase (succinyl-transferring)): 2-Oxoglutarate + H+ + Oxo-glutarate-dehydrogenase-lipoyl = CO2 + Oxo-glutarate-dehydro-suc-DH-lipoyl
- ModelSEED rxn27535 (Oxoglutarate decarboxylase; 2-ketoglutarate dehydrogenase; 2-oxoglutarate decarboxylation; 2-oxoglutarate dehydrogenase; 2-oxoglutarate: lipoate oxidoreductase; 2-oxoglutarate:[dihydrolipoyllysine-residue succinyltransferase]-lipoyllysine 2-oxidoreductase (decarboxylating, acceptor-succinylating); 2-oxoglutarate:lipoamide 2-oxidoreductase (decarboxylating and acceptor-succinylating); 2OXOGLUTDECARB-RXN.m; AKGDH; OGDC; Oxoglutarate dehydrogenase (lipoamide); alpha-ketoglutarate dehydrogenase; alpha-ketoglutaric dehydrogenase; alpha-oxoglutarate dehydrogenase; alphaketoglutaric acid dehydrogenase; ketoglutaric dehydrogenase; oxoglutarate decarboxylase; oxoglutarate dehydrogenase; oxoglutarate dehydrogenase (lipoamide); oxoglutarate dehydrogenase (succinyl-transferring)): 2-Oxoglutarate + H+ + Oxo-glutarate-dehydrogenase-lipoyl = CO2 + Oxo-glutarate-dehydro-suc-DH-lipoyl
